Relations of Homo sapiens AMPD3 in Comparative Toxicogenomics Database, through Pathway Commons
Pathway Commons computed the links between genes from records about chemicals. Many just mean that two genes share a chemical or a treatment in the cited papers.

AMPD3 has its state changed by CXCL8 [PMID 25435355, 28238931]; HSPA1A [PMID 25435355, 31730894].
AMPD3 is affected by 1,3-benzothiazole-2-thiol [PMID 24211530]; 2,3,7,8-tetrachlorodibenzodioxine [PMID 20106945, 21632981]; 2-palmitoylglycerol [PMID 37199045]; 7beta-aminocephalosporanic acid [PMID 24211530]; BKM120 [PMID 36139627]; N(alpha)-methyl-L-tryptophan [PMID 31054353]; S-(1,2-dichlorovinyl)-L-cysteine [PMID 35811015]; Selenium [PMID 19244175]; acrolein [PMID 24211530]; aflatoxin B1 [PMID 21641981, 22100608]; all-trans-retinoic acid [PMID 33167477]; ammonium hexachloroplatinate [PMID 24211530]; atazanavir sulfate [PMID 33819548]; atrazine [PMID 22378314]; belinostat [PMID 27188386]; benzo[a]pyrene [PMID 20106945, 21569818, 21632981, 21871943, 25435355, 27901495 and 2 more]; bisphenol A [PMID 31601247]; bisphenol F [PMID 31601247]; calcitriol [PMID 26485663]; chenodeoxycholic acid [PMID 33819548]; chloropicrin [PMID 24211530]; cinnamaldehyde [PMID 24211530]; copper(II) sulfate [PMID 19549813]; cyclosporin A [PMID 20106945, 25562108, 33819548]; deoxycholic acid [PMID 33819548].
AMPD3 is affected by diallyl trisulfide [PMID 34995734]; doxorubicin [PMID 29803840]; epichlorohydrin [PMID 24211530]; fulvestrant [PMID 31601247]; glycochenodeoxycholic acid [PMID 33819548]; glycocholic acid [PMID 33819548]; glycodeoxycholic acid [PMID 33819548]; hexamethylene diisocyanate [PMID 24211530]; lipopolysaccharide [PMID 25890327, 35811015]; nefazodone [PMID 33819548]; nickel sulfate [PMID 18202158]; paracetamol [PMID 21420995, 29067470]; paraquat [PMID 34681664]; phenobarbital [PMID 19159669]; poly(ethylene glycol) [PMID 24888373]; potassium dichromate [PMID 11678601]; propanal [PMID 26079696]; quercetin [PMID 21632981]; silicon dioxide [PMID 25895662]; sodium arsenite [PMID 29301061]; sodium nitrite [PMID 26231821]; sotorasib [PMID 36139627]; tartrazine [PMID 33819548]; tert-butyl hydroperoxide [PMID 15003993, 15336504]; testosterone undecanoate [PMID 19074003].
AMPD3 is affected by thiram [PMID 24211530]; trametinib [PMID 36139627]; tris(2-butoxyethyl) phosphate [PMID 29024780]; urethane [PMID 28818685]; valproic acid [PMID 29154799]; vorinostat [PMID 27188386].